MNXR177115: thiosulfate-thiol sulfurtransferase

Reaction: thiosulfate + 2 Thiols = hydrogen sulfide + sulfite + Disulfides
Not balanced or not checked.
Compounds:
- thiosulfate (MNXM1094289; chebi:33542), HO3S2, charge -1, SMILES [H]SS(=O)(=O)[O-]
- Thiols (MNXM683597; seedM:cpd28262), HS*, charge 0, SMILES [*]S[H]
- hydrogen sulfide (MNXM1366460; chebi:29919), HS, charge -1, SMILES [H][S-]
- sulfite (MNXM726339; chebi:17359), O3S, charge -2, SMILES O=S([O-])[O-]
- Disulfides (MNXM729961; seedM:cpd26977), S2*2, charge 0, SMILES [*]SS[*]
EC numbers: 2.8.1.3 (thiosulfate--thiol sulfurtransferase)

The same reaction in each source database:
- ModelSEED rxn24684 (thiosulfate-thiol sulfurtransferase; RXN-8202.c): H2S2O3 + 2 Thiols = H+ + Sulfite + H2S + Disulfides
- ModelSEED rxn24685 (thiosulfate-thiol sulfurtransferase; RXN-8202.m): H2S2O3 + 2 Thiols = H+ + Sulfite + H2S + Disulfides
